N-methyl-(R)-salsolinol(in) = N-methyl-(R)-salsolinol(out)
Rhea reaction RHEA:74795

Left side:
- N-methyl-(R)-salsolinol [(R)-N-methylsalsolinol(1+)] (inside): CHEBI:194083; formula C11H16NO2, charge 1; SMILES C[C@@H]1c2cc(O)c(O)cc2CC[NH+]1C
Right side:
- N-methyl-(R)-salsolinol [(R)-N-methylsalsolinol(1+)] (outside): CHEBI:194083; formula C11H16NO2, charge 1; SMILES C[C@@H]1c2cc(O)c(O)cc2CC[NH+]1C
Reaction SMILES (left to right): C[C@@H]1C2=CC(O)=C(O)C=C2CC[NH+]1C>>C[C@@H]1C2=CC(O)=C(O)C=C2CC[NH+]1C
Status: approved, transport across a membrane, chemically balanced.

Enzymes curated in Swiss-Prot (6 proteins, 6 organisms):
- Homo sapiens (Human): SLC22A2, Solute carrier family 22 member 2 (O15244; experimental; PMID:17460754)
- Mus musculus (Mouse): Slc22a2, Solute carrier family 22 member 2 (O70577; by similarity)
- Oryctolagus cuniculus (Rabbit): SLC22A2, Solute carrier family 22 member 2 (Q8MJI6; by similarity)
- Pongo abelii (Sumatran orangutan) (Pongo pygmaeus abelii): SLC22A2, Solute carrier family 22 member 2 (Q5R5H7; by similarity)
- Rattus norvegicus (Rat): Slc22a2, Solute carrier family 22 member 2 (Q9R0W2; by similarity)
- Sus scrofa (Pig): SLC22A2, Solute carrier family 22 member 2 (O02713; by similarity)

Literature: PMID:17460754
